GGH (gamma-glutamyl hydrolase (conjugase, folylpolygammaglutamyl hydrolase))
Signalling relations curated in SPIKE. Organism: Homo sapiens.

- Upstream: MYC activates (+) GGH by transcription regulation. MYC putative target genes [Zeller 2006, PMID 17093053]